Pathway: 5-phospho-alpha-D-ribose 1-diphosphate biosynthesis
Organism: Xenopus laevis (African clawed frog)

Class: Metabolic intermediate biosynthesis

Sub-pathway: 5-phospho-alpha-D-ribose 1-diphosphate from D-ribose 5-phosphate (route I)
Step 1 of 1: Ribose-phosphate pyrophosphokinase 2, gene prps2, UniProt Q7ZXC9, EC 2.7.6.1
  D-ribose 5-phosphate + ATP => 5-phospho-alpha-D-ribose 1-diphosphate + AMP + H(+) [RHEA:15609]
  Cofactors: Mg(2+)
  Regulation: Activated by magnesium. Activated by inorganic phosphate (Pi) that binds D-ribose 5-phosphate binding site. Inhibited by GDP. Feedback inhibition by purine nucleotides is less sensitive than inhibition by 2,3-diphosphoglycerate. ADP can regulate enzyme activity through competitive inhibition and allosteric inhibition by affecting the conformation of regulatory flexible (RF) loop. The ADP of allosteric site can interact with RF loop, leading to the regulation of ATP conformation in active site. Competitive inhibition of ADP by binding to the ATP active site in the hexamer where also binds magnesium. Thermal inactivation at 55 degrees Celsius.
  Evidence for the pathway: by similarity
